7alpha,27-Dihydroxycholesterol (cpd03782) in ModelSEED biochemistry

formula C27H46O3, charge 0, mass 418.0; SMILES C[C@@H](CO)CCC[C@@H](C)[C@H]1CC[C@H]2[C@@H]3[C@H](O)C=C4C[C@@H](O)CC[C@]4(C)[C@H]3CC[C@]12C; InChIKey RXMHNAKZMGJANZ-GNENNHQYSA-N

Synonyms: (25R)-7alpha,26-dihydroxycholesterol; (25R)-7alpha,27-dihydroxycholesterol; (25R)-cholest-5-en-3beta,7alpha,26-triol; (25R)-cholest-5-ene-3beta,7alpha,26-triol; (25R)-cholest-5-ene-3beta,7alpha,27-triol; (3beta,7alpha,25R)-cholest-5-ene-3,7,26-triol; 7-alpha,27-dihydroxycholesterol; Cholest-5-ene-3beta,7alpha,26-triol

KEGG C06341; MetaCyc 7-ALPHA27-DIHYDROXYCHOLESTEROL; ChEBI 76592; BiGG xoltri27

Formed in:
- NADPH + O2 + H+ + 26-Hydroxycholesterol => H2O + NADP + 7alpha,27-Dihydroxycholesterol (rxn03499, EC 1.14.13.100, 1.14.13.17)
- O2 + 26-Hydroxycholesterol + Reduced flavin <=> H2O + H+ + 7alpha,27-Dihydroxycholesterol + Flavin (rxn41865)
- O2 + 26-Hydroxycholesterol + reduced [NADPH--hemoprotein reductase] <=> H2O + H+ + 7alpha,27-Dihydroxycholesterol + oxidized [NADPH--hemoprotein reductase] (rxn49249)
Consumed in:
- NAD + 7alpha,27-Dihydroxycholesterol <=> NADH + H+ + 7alpha,26-Dihydroxy-4-cholesten-3-one (rxn14174, EC 1.1.1.181)
- NAD + 7alpha,27-Dihydroxycholesterol <=> NADH + H+ + (25R)-7alpha,26-dihydroxycholest-4-en-3-one (rxn52414)